# Prkcb

Organism: Mus musculus
Source: iPTMnet
Note: the organism is that of the substrates

Substrates (phosphorylation sites) (2):
- Eif4e (eukaryotic translation initiation factor 4E): S209 (SIGNOR); PMID 8662663
- Itgb7 (integrin beta 7): T782 (SIGNOR); PMID 12682249
